# O-antigen biosynthesis locus of Escherichia coli (PUL0090)

Experimentally studied polysaccharide utilization locus (dbCAN-PUL).
Substrate: O-antigen
Direction: biosynthesis
Organism: Escherichia coli
Genome: EU294173.1, 1085-13333
Loci: wffw+ wffx+ orf3+ orf4+ wzx+ wzy+ orf7+ wbub+ fnla+ fnlb+ fnlc+ wbuc+ wzz
Evidence: sequence homology analysis, sugar utilization assay, NMR
PMID: 31220629
CAZyme families: GT4,GT4,GT4
Paper: Structure elucidation and gene cluster characterization of the O-antigen of Yersinia kristensenii capital ES, Cyrillic-134. 31220629, Carbohydr Res. 2019 Jul 15;481:9-15. doi: 10.1016/j.carres.2019.06.001. Epub 2019 Jun 6.

Mild acid degradation of the lipopolysaccharide of Yersinia kristensenii C-134 afforded a glycerol teichoic acid-like O-polysaccharide, which was studied by sugar analysis, O-deacetylation and dephosphorylation along with 1D and 2D NMR spectroscopy. The following structure of the O-polysaccharide was established: This structure is related to those of other Y. kristensenii O-polysaccharides studied earlier. The O-antigen gene cluster of Y. kristensenii capital ES, Cyrillic-134 was analyzed and found to be consistent with the O-polysaccharide structure established.

Genes in order:

wffW, 1086-1481 (+)
wffX, 1478-2638 (+)
wffY, 2635-3735 (+): CAZyme, GT4
wffZ, 3722-4777 (+): CAZyme, GT4
wzx, 4777-6177 (+)
wzy, 6174-7337 (+)
wfgA, 7334-8443 (+)
fnlA, 8468-9502 (+): transporter, TC 9.B.18.2.1
fnlB, 9495-10607 (+)
fnlC, 10607-11737 (+)
wbuB, 11737-12948 (+): CAZyme, GT4
wbuC, 12935-13333 (+)